Pathway figure: Long-Term Administration of Dehydroepiandrosterone Accelerates Glucose Catabolism via Activation of PI3K/Akt-PFK-2 Signaling Pathway in Rats Fed a High-Fat Diet
Paper: Long-Term Administration of Dehydroepiandrosterone Accelerates Glucose Catabolism via Activation of PI3K/Akt-PFK-2 Signaling Pathway in Rats Fed a High-Fat Diet. Jian Kang, et al. PLoS One. 2016;11(7):e0159077. PMC4943648, Fig 10

Caption: Long-term DHEA administration could promote glycogen storage and accelerate glucose catabolism in rats on a high-fat diet. Notably, DHEA treatment accelerated glucose catabolism by promoting PFK-2 activity, and which may be associated with the activation of PI3K/Akt signaling pathway.
